Organism: Bradyrhizobium sp. (strain ORS 278)

Member: 2-dehydro-3-deoxyphosphooctonate aldolase, gene kdsA (BRADO4101), UniProt A4YVC7, EC 2.5.1.55
  D-arabinose 5-phosphate + phosphoenolpyruvate + H2O = 3-deoxy-alpha-D-manno-2-octulosonate-8-phosphate + phosphate [RHEA:14053]
  Location: Cytoplasm
  Evidence for the pathway: by sequence model
Member: 3-deoxy-manno-octulosonate cytidylyltransferase, gene kdsB (BRADO1000), UniProt A4YLY9, EC 2.7.7.38
  3-deoxy-alpha-D-manno-oct-2-ulosonate + CTP = CMP-3-deoxy-beta-D-manno-octulosonate + diphosphate [RHEA:23448]
  Location: Cytoplasm
  Function: Activates KDO (a required 8-carbon sugar) for incorporation into bacterial lipopolysaccharide in Gram-negative bacteria.
  Evidence for the pathway: by sequence model

Pathway: lipopolysaccharide biosynthesis (bacterial outer membrane biogenesis) in Bradyrhizobium sp. (strain ORS 278).
